CTTNBP2 (Homo sapiens): relations recorded in Comparative Toxicogenomics Database
This database curates links between chemicals and genes. Its gene-to-gene pairs are inferred by rule, often only because both genes are linked to the same chemical, so the cited papers may not show a direct effect.

CTTNBP2 has its expression controlled by TGFB1 [PMID 30165855].
CTTNBP2 is affected by 17beta-estradiol [PMID 30165855]; 4,4'-sulfonyldiphenol [PMID 31601247]; 4-\{[(5,5,8,8-tetramethyl-5,6,7,8-tetrahydronaphthalen-2-yl)carbonyl]amino\}benzoic acid [PMID 16982809]; 8-Br-cAMP [PMID 22079614]; FR900359 [PMID 37730182]; Resveratrol [PMID 23557933]; Rosiglitazone [PMID 16982809]; aflatoxin B1 [PMID 27153756, 30157460]; all-trans-retinoic acid [PMID 21934132]; aristolochic acid A [PMID 33212167]; arsenite(3-) [PMID 23974009]; benzo[a]pyrene [PMID 27901495]; cisplatin [PMID 27392435]; cyclosporin A [PMID 27989131]; nickel atom [PMID 24768652]; paraquat [PMID 35182771]; phenobarbital [PMID 19084549]; quercetin [PMID 19207037]; rotenone [PMID 29955902]; silicon dioxide [PMID 23806026, 25895662]; sunitinib [PMID 31533062].